Menaquinone biosynthesis in Hahella chejuensis (strain KCTC 2396)

Class: Quinol/quinone metabolism

Sub-pathway: menaquinol from 1,4-dihydroxy-2-naphthoate
Step 2 of 2: Ubiquinone/menaquinone biosynthesis C-methyltransferase UbiE, gene ubiE (HCH_01082), UniProt Q2SN12, EC 2.1.1.163, 2.1.1.201
  a 2-demethylmenaquinol + S-adenosyl-L-methionine = a menaquinol + S-adenosyl-L-homocysteine + H(+) [RHEA:42640]
  a 2-methoxy-6-(all-trans-polyprenyl)benzene-1,4-diol + S-adenosyl-L-methionine = a 5-methoxy-2-methyl-3-(all-trans-polyprenyl)benzene-1,4-diol + S-adenosyl-L-homocysteine + H(+) [RHEA:28286]
  Evidence for the pathway: by sequence model
